Organism: Escherichia coli K-12 MG1655
EC: 3.9.1.-

Metabolites
GMP-Lysine

References
PMID 9278503, PMID 10493123, PMID 16738553, PMID 8905232, PMID 2162465

Protein: HIT-like protein hinT (hinT, b1103, UniProt P0ACE7)